RHEA:59732: biotinyl-5'-AMP + L-lysyl-[protein] = N(6)-biotinyl-L-lysyl-[protein] + AMP + 2 H(+)

Left side:
- biotinyl-5'-AMP [biotinyl-5'-AMP(1−)]: CHEBI:62414; formula C20H27N7O9PS, charge -1; SMILES Nc1ncnc2c1ncn2[C@@H]1O[C@H](COP(=O)([O-])OC(=O)CCCC[C@@H]2SC[C@@H]3NC(=O)N[C@@H]32)[C@@H](O)[C@H]1O
- L-lysyl-[protein]: GENERIC:9752; reactive part L-lysine residue (CHEBI:29969)
Right side:
- N(6)-biotinyl-L-lysyl-[protein]: GENERIC:10505; reactive part N(6)-biotinyl-L-lysine residue (CHEBI:83144)
- AMP [adenosine 5'-monophosphate(2−)]: CHEBI:456215; formula C10H12N5O7P, charge -2; SMILES Nc1ncnc2c1ncn2[C@@H]1O[C@H](COP(=O)([O-])[O-])[C@@H](O)[C@H]1O
- 2 x H(+) [hydron]: CHEBI:15378; formula H, charge 1; SMILES [H+]
Reaction SMILES (left to right): [H][C@]12CS[C@@H](CCCCC(=O)OP(=O)([O-])OC[C@H]3O[C@@H](N4C=NC5=C4N=CN=C5N)[C@H](O)[C@@H]3O)[C@@]1([H])NC(=O)N2.*N[C@@H](CCCC[NH3+])C(*)=O>>*N[C@@H](CCCCNC(=O)CCCC[C@@H]1SC[C@]2([H])NC(=O)N[C@]12[H])C(*)=O.NC1=NC=NC2=C1N=CN2[C@@H]1O[C@H](COP(=O)([O-])[O-])[C@@H](O)[C@H]1O.[H+].[H+]
Status: approved, chemically balanced.
Cross-references: KEGG R05145
Comment: RHEA:59732 part of RHEA:11756

Enzymes curated in Swiss-Prot (1 proteins, 1 organisms):
- Mycobacterium tuberculosis (strain ATCC 25618 / H37Rv): birA, Biotin--[acetyl-CoA-carboxylase] ligase (I6YFP0; physiological direction left-to-right; experimental; PMID:18509457, PMID:24723382)

Literature: PMID:16169557, PMID:1409631, PMID:8003500
